The functions of miR-26a/b-Jagged/Notch axis in modulation of EMT and fibrosis
MicroRNA-26a and -26b inhibit lens fibrosis and cataract by negatively regulating Jagged-1/Notch signaling pathway. Xiaoyun Chen, et al. Cell Death Differ. 2017 Aug;24(8):1431-1442. PMC5520447, F8

Schematic illustration of the functions of miR-26a/b-Jagged/Notch axis in modulation of EMT and fibrosis. During the EMT process, TGFβ2 can activate Jagged-1/Notch pathway via the canonical Smad2/3 signaling. Upon ligand binding, the Notch receptors are cleaved by γ-secretase, releasing NICD, which subsequently translocates into the nucleus and regulates downstream target genes expression, leading to EMT and fibrosis. Nevertheless, miR-26a and -26b can directly target Jagged-1 and suppresses Jagged-1/Notch signaling, thus inhibiting EMT and fibrosis. Meanwhile, knockdown of Jagged-1 and using Notch pathway specific inhibitor DAPT can also reverse EMT and fibrosis

Candidate Homo sapiens genes, from OCR of the figure and alias matching: SMAD3, SMAD2, SMAD4, HEY
